Reaction: dAMP + H2O = 2'-deoxyadenosine + phosphate
Mass and charge balanced.
Compounds:
- dAMP (MNXM432; chebi:58245), C10H12N5O6P, charge -2, SMILES NC1=NC=NC2=C1N=CN2[C@H]1C[C@H](O)[C@@H](COP(=O)([O-])[O-])O1
- H2O (WATER; mnx:WATER), H2O, charge 0, SMILES [H]O[H]
- 2'-deoxyadenosine (MNXM625; chebi:17256), C10H13N5O3, charge 0, SMILES NC1=NC=NC2=C1N=CN2[C@H]1C[C@H](O)[C@@H](CO)O1
- phosphate (MNXM9; chebi:43474), HO4P, charge -2, SMILES [H]OP(=O)([O-])[O-]

The same reaction in each source database:
- BiGG: Deoxyadenosine + Phosphate = DAMP C10H12N5O6P + H2O H2O
- KEGG: dAMP + H2O <=> Deoxyadenosine + Orthophosphate
- MetaCyc: dAMP + H2O => 2'-deoxyadenosine + phosphate
- Rhea: dAMP + H2O = 2'-deoxyadenosine + phosphate
- SABIO-RK: H2O + dAMP = Phosphate + Deoxyadenosine
- ModelSEED: H2O + dAMP = Phosphate + Deoxyadenosine
- VMH: Water + dAMP(2-) => hydrogenphosphate + 2-deoxyadenosine

Names: 5'-nucleotidase (dAMP); 5'-nucleotidase (dAMP), lysosome; 2'-deoxyadenosine 5'-monophosphate phosphohydrolase; 2'-Deoxyadenosine 5'-monophosphate phosphohydrolase; 5'-nucleotidase; R02088; damp nucleotidase; U26; NTD6pp; rxn693_p; rxn693_m; acid phosphatase; 5'-deoxynucleotidase
EC numbers: 3.1.3.2 (acid phosphatase); 3.1.3.31 (Deleted entry); 3.1.3.5 (5'-nucleotidase); 3.1.3.89 (5'-deoxynucleotidase)
Source identifiers: BiGG NTD6, BiGG NTD6l, BiGG NTD6pp, KEGG R02088, MetaCyc RXN-14161, Rhea 29371, SABIO-RK 282, ModelSEED rxn01507, ModelSEED rxn13134, ModelSEED rxn29951, ModelSEED rxn33471, ModelSEED rxn33474, VMH NTD6, VMH NTD6l
MetaNetX MNXR102036
